Regulon: SMb20717 regulon
Organism: Rhizobium sp. NGR234
Source: RegPrecise 3
Regulator type: Transcription factor
Regulation mode: repressor
Size: 4 genes in 2 operons
Method: comparative genomics reconstruction; positions are relative to the first gene's start codon
Biological process: Sugar utilization
Regulator family: LacI
Regulator locus tag: NGR_b14980
Regulog: SMb20717 - Rhizobiales

Regulated operons:
Operon SMb20717
  Sites: TGATGTAAACCTTTACACTA at -131 (score 5.6); CACTGTAAAGGTTTACATCA at -109 (score 5.7)
  SMb20717 (NGR_b14980): Transcriptional regulator, LacI family
Operon SMb20718-SMb20719-SMb20720
  Sites: TGATGTAAACCTTTACAGTG at -75 (score 5.7); TAGTGTAAAGGTTTACATCA at -53 (score 5.6)
  SMb20718 (NGR_b14990): Sugar ABC transporter, ATP-binding protein
  SMb20719 (NGR_b15000): Sugar ABC transporter, inner membrane protein
  SMb20720 (NGR_b15010): Sugar ABC transporter, substrate-binding protein
